MNXR97862: Enoyl-[acyl-carrier-protein] reductase (NADPH) (n-C18:1)

Reaction: Trans-3-cis-11-vacceoyl-[acyl-carrier protein] (MNXM5958) + NADPH (MNXM738702) = NADP(+) (MNXM5) + Cis-octadec-11-enoyl-[acyl-carrier protein] (n-C18:1) (MNXM89950)
Not balanced or not checked.
EC numbers: 1.3.1.10 (enoyl-[acyl-carrier-protein] reductase (NADPH, Si-specific))

The same reaction in each source database:
- BiGG EAR181y (Enoyl-[acyl-carrier-protein] reductase (NADPH) (n-C18:1)): Nicotinamide adenine dinucleotide phosphate + Cis-octadec-11-enoyl-[acyl-carrier protein] (n-C18:1) = H+ + Nicotinamide adenine dinucleotide phosphate - reduced + Trans-3-cis-11-vacceoyl-[acyl-carrier protein]
- BiGG EAR181y_1 (Enoyl-[acyl-carrier-protein] reductase (NADPH) ((11Z)-n-C18:1)): Nicotinamide adenine dinucleotide phosphate + Cis-octadec-11-enoyl-[acyl-carrier protein] (n-C18:1) = H+ + Nicotinamide adenine dinucleotide phosphate - reduced + Trans-3-cis-11-vacceoyl-[acyl-carrier protein]
